FAD biosynthesis in Methanothrix thermoacetophila (strain DSM 6194 / JCM 14653 / NBRC 101360 / PT) (Methanosaeta thermophila)

Class: Cofactor biosynthesis

Sub-pathway: FAD from FMN
Step 1 of 1: FAD synthase, gene ribL (Mthe_0791), UniProt A0B7A6, EC 2.7.7.2
  FMN + ATP + H(+) = FAD + diphosphate [RHEA:17237]
  Cofactors: a divalent metal cation
  Evidence for the pathway: by sequence model
